Candidate Homo sapiens genes, from OCR of the figure and alias matching: JAK3, GRB2, LCK, SYK, RAF1, ELK1, IL2RA

Caption: Significant deregulated key signaling nodes of JAK-STAT signaling pathway are represented in Jurkat cells after treatment with N4-Eru. Biocarta pathway analysis of critical differentially expressed genes is depicted with an asterisk.
Paper: Identification of Deregulated Signaling Pathways in Jurkat Cells in Response to a Novel Acylspermidine Analogue-N4-Erucoyl Spermidine. Syed Shoeb Razvi, et al. Epigenet Insights. 2018;11:2516865718814543. PMC6262497, F4
Pathway figure: JAK-STAT signaling pathway after treatment with N4-Eru
